MNXR156389: Exit of 5,6-epoxy-3-alpha-iso-pravastatin into hepatic vein

Reaction: 5,6-epoxy-3-alpha-iso-pravastatin [side 1] = 5,6-epoxy-3-alpha-iso-pravastatin [side 2]
Mass and charge balanced. Transport between compartments.

The same reaction in each source database:
- BiGG 56EPPVSitr: 5,6-epoxy-3-alpha-iso-pravastatin [cytosol] = 5,6-epoxy-3-alpha-iso-pravastatin [endoplasmic reticulum]
- BiGG 56EPPVStev (Exit of 5,6-epoxy-3-alpha-iso-pravastatin into hepatic vein): 5,6-epoxy-3-alpha-iso-pravastatin [extracellular] = 5,6-epoxy-3-alpha-iso-pravastatin [cytosol]
- BiGG EX_56eppvs_e (Exchange reaction of 5,6-epoxy-3-alpha-iso-pravastatin in hepatic vein): 5,6-epoxy-3-alpha-iso-pravastatin [model boundary] = 5,6-epoxy-3-alpha-iso-pravastatin [extracellular]
